cd9b (ZFIN:ZDB-GENE-040426-2768)
GO-CAM causal activity model. Organism: Danio rerio.

Annotated activities:
- cd9b acts causally upstream of or within posterior lateral line development [mutant phenotype: PMID 21144052]